HDAC2 (histone deacetylase 2)
Homo sapiens, OmniPath curated transcription factor targets

Targets, with the resources that list them (462):
- ABCB4: ENCODE-distal
- ABL1: ENCODE-proximal
- ACAN: ENCODE-distal
- ACE: ENCODE-distal
- ACSM3: ENCODE-distal
- ADAMTS3: ENCODE-distal
- ADD2: ENCODE-distal
- ADH6: ENCODE-distal
- AGFG2: ENCODE-distal
- AGT: ENCODE-distal
- AIF1L: ENCODE-proximal
- AIG1: ENCODE-distal
- AKR1C1: ENCODE-distal
- AKR1C3 (aldo-keto reductase family 1 member C3): ENCODE-distal
- ALDH1A2: ENCODE-distal
- ALDOC: ENCODE-distal
- ALOX5 (arachidonate 5-lipoxygenase): TRRUST; PMID 21883892
- AMN: ENCODE-distal
- ANKRD30BL: ENCODE-proximal
- AOC3: ENCODE-distal
- AP1G2: ENCODE-distal
- APAF1: TRRUST; PMID 18834886
- APC2: ENCODE-distal
- APOC1: ENCODE-distal
- APOH: ENCODE-distal
- APOL4: ENCODE-distal
- ARHGAP24 (Rho GTPase activating protein 24): ENCODE-distal
- ARHGAP45: ENCODE-distal
- ARL4A: ENCODE-distal
- ARVCF: ENCODE-proximal
- ASGR2: ENCODE-distal
- ASH2L: ENCODE-distal
- ASL: ENCODE-distal
- ASPSCR1: ENCODE-distal
- ATAD2: ENCODE-distal
- ATP13A4: ENCODE-distal
- ATP8B1: ENCODE-distal
- AUTS2: ENCODE-distal
- BCR: ENCODE-proximal
- BHLHE40: TRRUST; PMID 21317427
- BIN1: ENCODE-distal
- BIRC6: ENCODE-distal
- BMP7: TRRUST; PMID 17452977
- BPIFB2 (BPI fold containing family B member 2): ENCODE-distal
- BRCA1: ENCODE-distal
- BSCL2: ENCODE-distal
- BUB1: ENCODE-distal
- C16orf54: ENCODE-distal
- C1R: ENCODE-distal
- C3: ENCODE-distal
- C5orf46: ENCODE-distal
- C6orf47: ENCODE-proximal
- CA5A: ENCODE-distal
- CACNA1E: ENCODE-distal
- CACNA2D4: ENCODE-distal
- CACNG1: ENCODE-distal
- CAD (carbamoyl-phosphate synthetase 2, aspartate transcarbamylase, and dihydroorotase): TRRUST; PMID 14559996
- CARS1 (cysteinyl-tRNA synthetase 1): ENCODE-distal
- CBX5: ENCODE-distal
- CCDC116: ENCODE-proximal
- CCL14 (C-C motif chemokine ligand 14): ENCODE-distal
- CCL2: TRRUST; PMID 22679019
- CCNE1: TRRUST; PMID 22214847
- CD19: ENCODE-distal
- CD1D: TRRUST; PMID 22419072
- CD7: ENCODE-distal
- CDH1: ENCODE-distal, TRRUST; PMID 19706751, 20714342, 21685935
- CDH11: ENCODE-distal
- CDH23: ENCODE-distal
- CDK15: ENCODE-distal
- CDKN1A: TRRUST; PMID 20190809
- CDS2: ENCODE-distal
- CEACAM1: ENCODE-distal
- CEMIP: ENCODE-distal
- CFAP161: ENCODE-distal
- CHST10: ENCODE-distal
- CITED2: ENCODE-distal
- CLASP1 (cytoplasmic linker associated protein 1): ENCODE-distal
- CLIC1: ENCODE-proximal
- CLIP3: ENCODE-distal
- CLTC: ENCODE-distal
- CMBL: ENCODE-distal
- CNST: ENCODE-distal
- COL1A2: TRRUST; PMID 16464847
- COL9A3: ENCODE-distal
- COMP: ENCODE-distal
- COMT: ENCODE-proximal
- CORO1C: ENCODE-distal
- CPN2: ENCODE-distal
- CRKL: ENCODE-proximal
- CRTAM: ENCODE-distal
- CSAG1 (chondrosarcoma associated gene 1): ENCODE-distal
- CTAG2: ENCODE-distal
- CTNNA1: ENCODE-distal
- CTSH: ENCODE-distal
- CTXN1 (cortexin 1): ENCODE-distal
- CXADR: ENCODE-distal
- CXCL16: ENCODE-distal
- CXCL8: TRRUST; PMID 11564889, 19411311
- CYTIP: ENCODE-distal
- DDAH2: ENCODE-proximal
- DELEC1: TRRUST; PMID 21317427
- DGCR8: ENCODE-proximal
- DHRS2: ENCODE-distal
- DLK1: ENCODE-distal
- DMPK: ENCODE-distal
- DNMT1: TRRUST; PMID 22328086
- DPEP1 (dipeptidase 1): ENCODE-distal
- DSCR4: ENCODE-distal
- DSCR8: ENCODE-distal
- DYNC1H1 (dynein cytoplasmic 1 heavy chain 1): ENCODE-distal
- DYNLL2: ENCODE-distal
- EBI3: ENCODE-distal
- ECD: ENCODE-distal
- ECE1: ENCODE-distal
- EDN1: ENCODE-distal
- EGLN3: ENCODE-distal
- ELOVL2: ENCODE-distal
- EML4: ENCODE-distal
- EPB41L2: ENCODE-distal
- EPO (erythropoietin): ENCODE-distal
- ERBB3: ENCODE-distal
- ETFB: ENCODE-distal
- ETV4: ENCODE-distal
- EVL: ENCODE-distal
- EZH2: ENCODE-distal
- FABP1: ENCODE-distal
- FABP3 (fatty acid binding protein 3): ENCODE-distal
- FAM78A: ENCODE-proximal
- FANK1: ENCODE-proximal
- FAXDC2: ENCODE-distal
- FDFT1: ENCODE-distal
- FGF21: ENCODE-distal
- FGFR2: ENCODE-distal
- FGL1: ENCODE-distal
- FIBCD1: ENCODE-proximal
- FOXF1: ENCODE-distal
- FUT3: ENCODE-distal
- FUT5: ENCODE-distal
- FUT6 (fucosyltransferase 6): ENCODE-distal
- FUT8: ENCODE-distal
- FXYD1: ENCODE-distal
- FXYD3: ENCODE-distal
- FZD2: ENCODE-distal
- G6PC1: ENCODE-distal
- GAGE1: ENCODE-distal
- GAGE12F: ENCODE-distal
- GAGE2C: ENCODE-distal
- GAGE2D: ENCODE-distal
- GAGE4: ENCODE-distal
- GATA1: ENCODE-distal
- GFM2: ENCODE-distal
- GFOD1: ENCODE-distal
- GLTPD2: ENCODE-distal
- GMPS: ENCODE-distal
- GNAZ: ENCODE-proximal
- GNB1L: ENCODE-proximal
- GNG11: ENCODE-distal
- GNPDA2: ENCODE-distal
- GOLPH3L (golgi phosphoprotein 3 like): ENCODE-distal
- GP1BB: ENCODE-proximal
- GPR37: ENCODE-distal
- GPRC5C: ENCODE-distal
- GPX2: ENCODE-distal
- GRAMD1A: ENCODE-distal
- GRHL3: ENCODE-distal
- GRM2: TRRUST; PMID 22864611
- GTPBP2: ENCODE-distal
- GTSF1: ENCODE-distal
- H1-1: ENCODE-distal
- H1-3: ENCODE-distal
- H1-4: ENCODE-distal
- H1-6: ENCODE-distal
- H2AC1: ENCODE-distal
- H2AC6: ENCODE-distal
- H2AC8: ENCODE-distal
- H2BC18: ENCODE-distal
- H2BC21: ENCODE-distal
- H2BC5: ENCODE-distal
- H2BC6: ENCODE-distal
- H2BC9: ENCODE-distal
- H3C3: ENCODE-distal
- H4C9: ENCODE-distal
- HAMP: ENCODE-distal
- HBA1: ENCODE-distal
- HBZ: ENCODE-distal
- HCFC1: ENCODE-distal
- HDAC1: ENCODE-distal
- HEMGN: ENCODE-distal
- HEPACAM (hepatic and glial cell adhesion molecule): ENCODE-distal
- HEPH: ENCODE-distal
- HERC5: ENCODE-distal
- HIRA: ENCODE-proximal
- HLF: ENCODE-distal
- HNRNPR: ENCODE-distal
- HOXB9: ENCODE-distal
- HOXC5 (homeobox C5): ENCODE-distal
- HOXC6: ENCODE-distal
- HP: ENCODE-distal
- HPN: ENCODE-distal
- HSD17B2 (hydroxysteroid 17-beta dehydrogenase 2): ENCODE-distal
- HSPB6: ENCODE-distal
- HVCN1: ENCODE-distal
- HYAL1: ENCODE-distal
- ICAM2: ENCODE-distal
- ICAM4: ENCODE-distal
- ICAM5: ENCODE-distal
- IGF1: TRRUST; PMID 18193094
- IGSF1: ENCODE-distal
- IL13RA2: ENCODE-distal
- IL1RN (interleukin 1 receptor antagonist): ENCODE-distal
- IL2RG: ENCODE-distal
- IL7: ENCODE-distal
- INSIG2: ENCODE-distal
- ISM2: ENCODE-distal
- ITGA5: ENCODE-distal
- ITGAL: ENCODE-distal
- ITGB1BP1: ENCODE-distal
- ITIH2: ENCODE-distal
- ITPR1: ENCODE-distal
- ITPRID2: ENCODE-distal
- JUP: ENCODE-distal
- KCNH2: ENCODE-distal
- KCNJ6: ENCODE-distal
- KCTD20: ENCODE-distal
- KDM5B: ENCODE-distal
- KLF1: ENCODE-distal
- KLF4: TRRUST; PMID 19486889
- KLHL22: ENCODE-proximal
- KRT1: ENCODE-distal
- KRT17: ENCODE-distal
- KRT5: ENCODE-distal
- KRT6A: ENCODE-distal
- KRT6C: ENCODE-distal
- KRT75: ENCODE-distal
- KRTDAP: ENCODE-distal
- LAMA2: ENCODE-distal
- LAMC3: ENCODE-proximal
- LAT: ENCODE-distal
- LBH: ENCODE-distal
- LEAP2 (liver enriched antimicrobial peptide 2): ENCODE-distal
- LIPC: ENCODE-distal
- LRG1: ENCODE-distal
- LRPPRC: ENCODE-distal
- LRRC32 (leucine rich repeat containing 32): ENCODE-distal
- LRRC61: ENCODE-distal
- LSR: ENCODE-distal
- LUZP4: ENCODE-distal
- LY86: ENCODE-distal
- LYPD6B (LY6/PLAUR domain containing 6B): ENCODE-distal
- LYZ: ENCODE-distal
- LZTR1: ENCODE-proximal
- MAGEA12: ENCODE-distal
- MAGEA2B (MAGE family member A2B): ENCODE-distal
- MAGEA3: ENCODE-distal
- MAGEB1: ENCODE-distal
- MAGEB2: ENCODE-distal
- MAN1C1: ENCODE-distal
- MAPK1: ENCODE-proximal
- MED15: ENCODE-proximal
- MEF2C: ENCODE-distal
- MEIOB: ENCODE-distal
- MGST2: ENCODE-distal
- MOGAT2: ENCODE-distal
- MOGAT3: ENCODE-distal
- MRGPRF: ENCODE-distal
- MRPL40: ENCODE-proximal
- MSH5: ENCODE-proximal
- MST1: ENCODE-distal
- MTF2 (metal response element binding transcription factor 2): ENCODE-distal
- MTTP: ENCODE-distal
- MUC5AC: TRRUST; PMID 22798432
- MYC: TRRUST; PMID 20493879
- MYCN: TRRUST; PMID 15382088
- MYEOV: ENCODE-distal
- MYL2: ENCODE-distal
- MYO7A: ENCODE-distal
- NACC1: ENCODE-distal
- NBPF1: ENCODE-proximal
- NCKAP1 (NCK associated protein 1): ENCODE-distal
- NCKAP1L: ENCODE-distal
- NDC1: ENCODE-distal
- NEB: ENCODE-distal
- NEK3: ENCODE-distal
- NEK6: ENCODE-distal
- NFE2: ENCODE-distal
- NKD1: ENCODE-distal
- NLE1: ENCODE-proximal
- NMU: ENCODE-distal
- NOD2: ENCODE-distal
- NOP53: ENCODE-distal
- NOTUM: ENCODE-distal
- NR0B2 (nuclear receptor subfamily 0 group B member 2): ENCODE-distal
- NSD2: ENCODE-distal
- NUDT3: ENCODE-distal
- NUP214 (nucleoporin 214): ENCODE-distal, ENCODE-proximal
- OPTN: ENCODE-distal
- OSBPL10: ENCODE-distal
- P2RX6: ENCODE-proximal
- P2RY8: ENCODE-distal
- PAGE1: ENCODE-distal
- PDE1C: ENCODE-distal
- PDE4DIP: ENCODE-proximal
- PDGFRB: ENCODE-distal
- PDIK1L: ENCODE-distal
- PGM2: ENCODE-distal
- PHB1: TRRUST; PMID 21152868
- PHF19 (PHD finger protein 19): ENCODE-proximal
- PI4KA: ENCODE-proximal
- PICALM: ENCODE-distal
- PIM1: ENCODE-distal
- PLEK: ENCODE-distal
- PMF1: ENCODE-proximal
- POLR2B: ENCODE-distal
- POLR2J3: ENCODE-distal
- POSTN: ENCODE-distal
- PPIL2: ENCODE-proximal
- PPIP5K2 (diphosphoinositol pentakisphosphate kinase 2): ENCODE-distal
- PPM1F (protein phosphatase, Mg2+/Mn2+ dependent 1F): ENCODE-proximal
- PPM1K: ENCODE-distal
- PPP2R5C: ENCODE-distal
- PRAME: ENCODE-distal, ENCODE-proximal
- PRKCB: ENCODE-distal
- PRMT1: ENCODE-distal
- PRODH2: ENCODE-distal
- PRR15L: ENCODE-distal
- PRRC1: ENCODE-distal
- PSME1: ENCODE-distal
- PTGS1: ENCODE-distal
- PTPN4: ENCODE-distal
- PTPRE: ENCODE-distal
- PTPRS (protein tyrosine phosphatase receptor type S): ENCODE-distal
- QKI: ENCODE-distal
- QRFP: ENCODE-proximal
- QSOX1: ENCODE-distal
- RAB17: ENCODE-distal
- RAB34: ENCODE-distal
- RAB36: ENCODE-proximal
- RAMP2: ENCODE-distal
- RANBP1 (RAN binding protein 1): ENCODE-proximal
- RASGRP3: ENCODE-distal
- RBPJ: ENCODE-distal
- RECQL5: ENCODE-distal
- RHAG: ENCODE-distal
- RHBG: ENCODE-distal
- RHD: ENCODE-distal
- RIF1: ENCODE-distal
- RIPOR3: ENCODE-distal
- RMI2: ENCODE-distal
- RNASEH2A: ENCODE-distal
- RND2 (Rho family GTPase 2): ENCODE-distal
- RND3: ENCODE-distal
- RO60: ENCODE-distal
- RSPH14: ENCODE-proximal
- RTBDN: ENCODE-distal
- RTL10 (retrotransposon Gag like 10): ENCODE-proximal
- SAMSN1: ENCODE-distal
- SBK1: ENCODE-distal
- SBSN: ENCODE-distal
- SDF2L1: ENCODE-proximal
- SEC16A: ENCODE-distal
- SEPTIN5: ENCODE-proximal
- SERPINA1: ENCODE-distal
- SERPINA11: ENCODE-distal
- SERPINA3: ENCODE-distal
- SERPINA4: ENCODE-distal
- SERPINA5 (serpin family A member 5): ENCODE-distal
- SERPINB10 (serpin family B member 10): ENCODE-distal
- SERPIND1: ENCODE-proximal
- SFRP1: ENCODE-distal
- SGK1: ENCODE-distal
- SGPP2: ENCODE-distal
- SHD (Src homology 2 domain containing transforming protein D): ENCODE-distal
- SHOX (SHOX homeobox): ENCODE-distal
- SIRPB1: ENCODE-distal
- SKP1: ENCODE-distal
- SLC13A3: ENCODE-distal
- SLC13A5: ENCODE-distal
- SLC25A1: ENCODE-proximal
- SLC2A5: ENCODE-distal
- SLC39A5 (solute carrier family 39 member 5): ENCODE-distal
- SLC40A1: ENCODE-distal
- SLC44A2: ENCODE-distal
- SLC47A1: ENCODE-distal
- SLC4A1: ENCODE-distal
- SMAP2: ENCODE-distal
- SMYD3: ENCODE-distal
- SNAI2: TRRUST; PMID 23836662
- SNAP29: ENCODE-proximal
- SNX16: ENCODE-proximal
- SNX20: ENCODE-distal
- SOAT2 (sterol O-acyltransferase 2): ENCODE-distal
- SOCS2: ENCODE-distal
- SP1: TRRUST; PMID 21636851
- SPDL1: ENCODE-distal
- SPN: ENCODE-distal
- SRCAP: ENCODE-distal
- SRRM1: ENCODE-distal
- ST6GALNAC1: ENCODE-distal
- ST8SIA2: ENCODE-distal
- STAP1: ENCODE-distal
- STAR: ENCODE-distal
- STAT5A: ENCODE-distal
- STAT5B: ENCODE-distal
- STRIP2: ENCODE-distal
- SULT1A1: ENCODE-distal
- SULT1A2: ENCODE-distal
- SULT1A4: ENCODE-distal
- SULT2A1: ENCODE-distal
- SYVN1: ENCODE-distal
- TAF9: ENCODE-distal
- TAGLN: ENCODE-distal
- TANGO2 (transport and golgi organization 2 homolog): ENCODE-proximal
- TBC1D8: ENCODE-distal
- TCF12: ENCODE-distal
- TESC: ENCODE-distal
- TESPA1: ENCODE-distal
- TEX15: ENCODE-distal
- TFF3: ENCODE-distal
- TGFBR2: TRRUST; PMID 19088080
- THAP7: ENCODE-proximal
- TKTL1: ENCODE-distal
- TLCD3B: ENCODE-distal
- TM4SF5: ENCODE-distal
- TMEM126B: ENCODE-distal
- TMEM37: ENCODE-distal
- TMT1B: ENCODE-distal
- TNFSF10: TRRUST; PMID 23630076
- TOP3B: ENCODE-proximal
- TP63: TRRUST; PMID 21317427
- TRIM50: ENCODE-distal
- TRIM73: ENCODE-distal
- TRMT2A: ENCODE-proximal
- TSPO: ENCODE-distal
- TTC39B: ENCODE-distal
- TWIST1: TRRUST; PMID 23836662
- TXNRD1: ENCODE-distal
- TXNRD2: ENCODE-proximal
- UBAC1: ENCODE-distal
- UBASH3A: ENCODE-distal
- UBE2L3: ENCODE-proximal
- UBR4: ENCODE-distal
- UBXN11: ENCODE-distal
- UNC45B: ENCODE-proximal
- USP20: ENCODE-distal
- VAT1L: ENCODE-distal
- VEGFA: TRRUST; PMID 23926105
- VWDE: ENCODE-distal
- WDR74: ENCODE-proximal
- WDTC1: ENCODE-distal
- YDJC: ENCODE-proximal
- YPEL1: ENCODE-proximal
- ZBTB35: ENCODE-distal
- ZIM2: ENCODE-distal
- ZNF175: ENCODE-distal
- ZNF280A: ENCODE-proximal
- ZNF280B: ENCODE-proximal
- ZNF460 (zinc finger protein 460): ENCODE-distal
- ZNF587: ENCODE-distal
- ZNF595: ENCODE-proximal
- ZNF718: ENCODE-proximal
- ZNF805: ENCODE-distal
